Reaction: NAD+ + 1-Octanol <-> NADH + H+ + 1-Octanal (SABIO-RK)

Branchiostoma lanceolatum: alcohol dehydrogenase (EC 1.1.1.1), Adh3 (Q9NJC3). Source: Amphioxus alcohol dehydrogenase is a class 3 form of single type and of structural conservation but with unique developmental expression (PMID 11054102).
  NAD+ + 1-Octanol => NADH + 1-Octanal; recombinant; pH 10, 25 °C; Km(1-Octanol) 0.00049 M, kcat 12.33 s^-1, kcat/Km(1-Octanol) 2.5e+04 M^-1 s^-1
Coturnix coturnix japonica: alcohol dehydrogenase (EC 1.1.1.1), ADH1 (P19631). Source: Characterization of Coturnix quail liver alcohol dehydrogenase enzymes (PMID 2789998).
  1-Octanol + NAD+ => 1-Octanal + NADH; tissue liver; rate law Michaelis-Menten; pH 10, 25 °C; Km(1-Octanol) 1.1e-05 M, concentration(NAD+) 0.0026 M, kcat 1.85 s^-1, kcat/Km(1-Octanol) 1.623e+05 M^-1 s^-1
  1-Octanal + NADH => 1-Octanol + NAD+; tissue liver; rate law Michaelis-Menten; pH 6.5, 25 °C; kcat 17 s^-1, kcat/Km(1-Octanal) 3.95e+05 M^-1 s^-1, Km(1-Octanal) 4.3e-05 M, concentration(NADH) 0.00026 M
  1-Octanol + NAD+ => 1-Octanal + NADH; tissue liver; rate law Michaelis-Menten; pH 6.5, 25 °C; kcat 8.883 s^-1, concentration(1-Octanal) 0.0005 M, Km(NADH) 5.1e-06 M, kcat/Km(NADH) 1.75e+06 M^-1 s^-1
Danio rerio: alcohol dehydrogenase (EC 1.1.1.1), adh8b (Q7T2J4). Source: Two zebrafish alcohol dehydrogenases share common ancestry with mammalian class I, II, IV, and V alcohol dehydrogenase genes but have distinct functional characteristics (PMID 15231826).
  NAD+ + 1-Octanol => 1-Octanal + NADH; rate law Michaelis-Menten; recombinant; pH 7.4, 28 °C; Km(1-Octanol) 5e-05 M, concentration(1-Octanol) 3.125e-05 to 0.01 M, concentration(unknown compound) 0.025 mg/ml, concentration(NAD+) 0.001 M, Vmax 4.8e-07 mol s^-1 g^-1
Drosophila melanogaster: S-(hydroxymethyl)glutathione dehydrogenase (EC 1.1.1.284), Fdh (P46415). Source: Fundamental molecular differences between alcohol dehydrogenase classes (PMID 8197167).
  NAD+ + 1-Octanol => H+ + 1-Octanal + NADH; pH 10; kcat/Km(1-Octanol) 4.167e+04 M^-1 s^-1, Km(NAD+) 0.00013 M, concentration(1-Octanol) 0.0005 M, Km(1-Octanol) 0.00051 M, kcat 21.67 s^-1, concentration(NAD+) 0.0024 M
Equus caballus: alcohol dehydrogenase (EC 1.1.1.1), P00327. Source: Comparison of three classes of human liver alcohol dehydrogenase. Emphasis on different substrate binding pockets (PMID 2226453).
  1-Octanol + NAD+ => NADH + 1-Octanal + H+; tissue liver; pH 10, 25 °C; concentration(NAD+) 0.0024 M, kcat 4.333 s^-1, Km(1-Octanol) 2.7e-05 M, kcat/Km(1-Octanol) 1.6e+05 M^-1 s^-1
Homo sapiens: alcohol dehydrogenase (EC 1.1.1.1).
  H+ + NADH + 1-Octanal => NAD+ + 1-Octanol; rate law Michaelis-Menten; recombinant; pH 6.8, 25 °C; concentration(1-Octanal) 0.004 M, kcat 3.333 s^-1, concentration(NADH) 0 to 5.8e-05 M, Km(NADH) 2.5e-06 M
  NAD+ + 1-Octanol => 1-Octanal + NADH + H+; rate law Michaelis-Menten; recombinant; pH 10, 25 °C; Km(1-Octanol) 0.0012 M, kcat/Km(1-Octanol) 6117 M^-1 s^-1, concentration(NAD+) 0.0024 M, kcat 7.333 s^-1
  1-Octanal + H+ + NADH => 1-Octanol + NAD+; rate law Michaelis-Menten; recombinant; pH 6.8, 25 °C; Km(1-Octanal) 0.0024 M, kcat 3.333 s^-1, concentration(NADH) 5.8e-05 M, kcat/Km(1-Octanal) 1388 M^-1 s^-1
  H+ + NADH + 1-Octanal => 1-Octanol + NAD+; rate law Inhibition; recombinant; pH 6.8, 25 °C; Ki(Isobutyramide) 0.000125 M, concentration(1-Octanal) 0.004 M, concentration(NADH) 5.8e-05 M
  1-Octanol + NAD+ => H+ + 1-Octanal + NADH; recombinant; pH 10, 24 °C; concentration(NAD+) 0.0024 M, Km(1-Octanol) 0.0005 M, concentration(unknown compound) 0.001 to 0.005 mg/ml, kcat 2.667 s^-1, kcat/Km(1-Octanol) 5333 M^-1 s^-1
Homo sapiens: alcohol dehydrogenase (EC 1.1.1.1), ADH1B (P00325). Source: Identification and characterisation of two allelic forms of human alcohol dehydrogenase 2 (PMID 11964133).
  1-Octanol + NAD+ => 1-Octanal + NADH; tissue leukocyte; recombinant; pH 7.5, 25 °C; Km(1-Octanol) 9e-06 M, kcat/Km(1-Octanol) 4167 M^-1 s^-1, kcat 0.03833 s^-1
  1-Octanol + NAD+ => 1-Octanal + NADH; tissue leukocyte; recombinant; pH 7.5, 25 °C; kcat/Km(1-Octanol) 2500 M^-1 s^-1, kcat 0.04 s^-1, Km(1-Octanol) 1.6e-05 M
Homo sapiens: alcohol dehydrogenase (EC 1.1.1.1), ADH1B (P00325). Source: A single-residue exchange gives human recombinant beta beta alcohol dehydrogenase gamma gamma isozyme properties (PMID 1572355).
  NAD+ + 1-Octanol => NADH + 1-Octanal + H+; tissue liver; recombinant; pH 10, 25 °C; kcat/Km(1-Octanol) 1.282e+04 M^-1 s^-1, Km(1-Octanol) 1.3e-05 M, kcat 0.1667 s^-1, concentration(NAD+) 0.0024 M
  NAD+ + 1-Octanol => NADH + 1-Octanal + H+; tissue liver
Homo sapiens: alcohol dehydrogenase (EC 1.1.1.1), ADH1B (P00325). Source: Comparison of three classes of human liver alcohol dehydrogenase. Emphasis on different substrate binding pockets (PMID 2226453).
  NAD+ + 1-Octanol => 1-Octanal + H+ + NADH; tissue liver; pH 10, 25 °C; concentration(NAD+) 0.0024 M, kcat 0.4167 s^-1, Km(1-Octanol) 1.3e-05 M, kcat/Km(1-Octanol) 3.167e+04 M^-1 s^-1
Homo sapiens: alcohol dehydrogenase (EC 1.1.1.1), ADH1B (P00325), ADH1C (P00326), ADH1B (P00325). Source: Kinetic properties of human liver alcohol dehydrogenase: oxidation of alcohols by class I isoenzymes (PMID 6342669).
  NAD+ + 1-Octanol => H+ + 1-Octanal + NADH; tissue liver; rate law Michaelis-Menten; pH 10, 25 °C; kcat/Km(1-Octanol) 2.333e+05 M^-1 s^-1, kcat 1.167 s^-1, concentration(NAD+) 0.0024 M, Km(1-Octanol) 5e-06 M
Homo sapiens: alcohol dehydrogenase (EC 1.1.1.1), ADH1B (P00325), ADH1C (P00326), ADH1C (P00326). Source: Kinetic properties of human liver alcohol dehydrogenase: oxidation of alcohols by class I isoenzymes (PMID 6342669).
  NAD+ + 1-Octanol => H+ + NADH + 1-Octanal; tissue liver; rate law Michaelis-Menten; pH 10, 25 °C; concentration(NAD+) 0.0024 M, kcat 0.8667 s^-1, Km(1-Octanol) 9e-06 M, kcat/Km(1-Octanol) 9.667e+04 M^-1 s^-1
Homo sapiens: alcohol dehydrogenase (EC 1.1.1.1), ADH1C (P00326). Source: Comparison of three classes of human liver alcohol dehydrogenase. Emphasis on different substrate binding pockets (PMID 2226453).
  1-Octanol + NAD+ => 1-Octanal + NADH + H+; tissue liver; pH 10, 25 °C; Km(1-Octanol) 1e-05 M, kcat/Km(1-Octanol) 2.667e+05 M^-1 s^-1, concentration(NAD+) 0.0024 M, kcat 2.667 s^-1
Homo sapiens: alcohol dehydrogenase (EC 1.1.1.1), ADH1A (P07327), ADH1B (P00325), ADH1A (P07327). Source: Kinetic properties of human liver alcohol dehydrogenase: oxidation of alcohols by class I isoenzymes (PMID 6342669).
  1-Octanol + NAD+ => NADH + 1-Octanal + H+; tissue liver; rate law Michaelis-Menten; pH 10, 25 °C; kcat/Km(1-Octanol) 1.667e+05 M^-1 s^-1, concentration(NAD+) 0.0024 M, kcat 2.833 s^-1, Km(1-Octanol) 1.7e-05 M
Homo sapiens: alcohol dehydrogenase (EC 1.1.1.1), ADH1A (P07327), ADH1C (P00326), ADH1C (P00326). Source: Kinetic properties of human liver alcohol dehydrogenase: oxidation of alcohols by class I isoenzymes (PMID 6342669).
  NAD+ + 1-Octanol => NADH + H+ + 1-Octanal; tissue liver; rate law Michaelis-Menten; pH 10, 25 °C; kcat/Km(1-Octanol) 5.333e+05 M^-1 s^-1, concentration(NAD+) 0.0024 M, kcat 4.333 s^-1, Km(1-Octanol) 8e-06 M
Homo sapiens: alcohol dehydrogenase (EC 1.1.1.1), ADH4 (P08319). Source: Physical and enzymatic properties of a class II alcohol dehydrogenase isozyme of human liver: pi-ADH (PMID 6397223).
  NAD+ + 1-Octanol => 1-Octanal + NADH; tissue liver; pH 10, 25 °C; kcat/Km(1-Octanol) 1.183e+06 M^-1 s^-1, Km(1-Octanol) 7e-06 M, concentration(NAD+) 0.0024 M, kcat 8.333 s^-1
Homo sapiens: alcohol dehydrogenase (EC 1.1.1.1), ADH5 (P11766). Source: Hydrophobic anion activation of human liver chi chi alcohol dehydrogenase (PMID 2043614).
  1-Octanol + NAD+ => H+ + NADH + 1-Octanal; tissue liver; cofactor Zn2+; rate law Michaelis-Menten; pH 10, 25 °C; kcat 3.717 s^-1, Km(1-Octanol) 0.0012 M, concentration(NAD+) 0.0025 M, kcat/Km(1-Octanol) 3083 M^-1 s^-1
  NAD+ + 1-Octanol => H+ + 1-Octanal + NADH; tissue liver; inhibited by Octanoate; cofactor Zn2+; rate law Inhibition; pH 10, 25 °C; Ki(Octanoate) 0.002 M, concentration(NAD+) 0.0025 M
Homo sapiens: alcohol dehydrogenase (EC 1.1.1.1), ADH5 (P11766). Source: Comparison of three classes of human liver alcohol dehydrogenase. Emphasis on different substrate binding pockets (PMID 2226453).
  1-Octanol + NAD+ => 1-Octanal + NADH + H+; tissue liver; pH 10, 25 °C; concentration(NAD+) 0.0024 M, kcat/Km(1-Octanol) 3000 M^-1 s^-1, Km(1-Octanol) 0.0012 M, kcat 3.667 s^-1
Homo sapiens: alcohol dehydrogenase (EC 1.1.1.1), ADH5 (P11766). Source: Organ-specific human alcohol dehydrogenase: Isolation and characterization of isozymes from testis (PMID 2936344).
  1-Octanol + NAD+ => NADH + 1-Octanal; tissue testis; pH 10, 25 °C; kcat 2.833 s^-1, concentration(NAD+) 0.0024 M, Km(1-Octanol) 0.00055 M
Homo sapiens: S-(hydroxymethyl)glutathione dehydrogenase (EC 1.1.1.284), ADH5 (P11766). Source: Mutation of Arg-115 of human class III alcohol dehydrogenase: a binding site required for formaldehyde dehydrogenase activity and fatty acid activation (PMID 8460164).
  NAD+ + 1-Octanol => H+ + NADH + 1-Octanal; tissue liver; pH 10; concentration(NAD+) 0.0024 M, kcat 7.333 s^-1, Km(1-Octanol) 0.002 M, kcat/Km(1-Octanol) 3667 M^-1 s^-1
  1-Octanol + NAD+ => NADH + 1-Octanal + H+; tissue liver; recombinant; pH 10; concentration(NAD+) 0.0024 M, Km(1-Octanol) 0.0022 M, kcat 6 s^-1, kcat/Km(1-Octanol) 2667 M^-1 s^-1
  NAD+ + 1-Octanol => NADH + H+ + 1-Octanal; tissue liver
  NAD+ + 1-Octanol => H+ + 1-Octanal + NADH; tissue liver
Rattus norvegicus: alcohol dehydrogenase (EC 1.1.1.1), Adh1 (P06757). Source: Characterization of three isoenzymes of rat alcohol dehydrogenase. Tissue distribution and physical and enzymatic properties (PMID 3816781).
  1-Octanol + NAD+ => NADH + 1-Octanal; tissue stomach; rate law Michaelis-Menten; pH 7.5, 25 °C; concentration(NAD+) 0.004 M, kcat/Km(1-Octanol) 1e+04 M^-1 s^-1, kcat 5 s^-1, Km(1-Octanol) 0.0005 M
  1-Octanal + NADH => 1-Octanol + NAD+; tissue stomach; rate law Michaelis-Menten; pH 7.5, 25 °C; kcat 390 s^-1, Km(1-Octanal) 0.0003 M, concentration(NADH) 0.00077 M, kcat/Km(1-Octanal) 1.3e+06 M^-1 s^-1
  1-Octanal + NADH => NAD+ + 1-Octanol; tissue stomach; rate law Michaelis-Menten; pH 7.5, 25 °C; Km(NADH) 5e-05 M, concentration(1-Octanal) 0.00177 M
  1-Octanol + NAD+ => NADH + 1-Octanal; tissue stomach; rate law Michaelis-Menten; pH 10, 25 °C; kcat/Km(1-Octanol) 6.083e+05 M^-1 s^-1, kcat 60.83 s^-1, Km(1-Octanol) 0.0001 M
  1-Octanol + NAD+ => NADH + 1-Octanal; tissue stomach; rate law Michaelis-Menten; pH 10, 25 °C; Km(NAD+) 0.00025 M, concentration(1-Octanol) 0.0015 M
Rattus norvegicus: alcohol dehydrogenase (EC 1.1.1.1), Adh5 (P12711). Source: Characterization of three isoenzymes of rat alcohol dehydrogenase. Tissue distribution and physical and enzymatic properties (PMID 3816781).
  1-Octanol + NAD+ => NADH + 1-Octanal; tissue liver; rate law Michaelis-Menten; pH 7.5, 25 °C; Km(NAD+) 4e-05 M, concentration(1-Octanol) 0.0015 M
  NADH + 1-Octanal => 1-Octanol + NAD+; tissue liver; rate law Michaelis-Menten; pH 7.5, 25 °C; Km(NADH) 1.7e-06 M, concentration(1-Octanal) 0.001 M
  NADH + 1-Octanal => 1-Octanol + NAD+; rate law Michaelis-Menten; pH 7.5, 25 °C; kcat/Km(1-Octanal) 1.467e+05 M^-1 s^-1, Km(1-Octanal) 5e-05 M, concentration(NADH) 0.000262 M, kcat 7.333 s^-1
  1-Octanal + NADH => NAD+ + 1-Octanol; rate law Michaelis-Menten; pH 7.5, 25 °C; concentration(1-Octanal) 0.0005 M, Km(NADH) 1e-05 M
  NAD+ + 1-Octanol => 1-Octanal + NADH; tissue liver; inhibited by Pyrazole; pH 7.5, 25 °C; Ki(Pyrazole) 0.0784 M, concentration(Pyrazole) 0.0001 to 0.01 M
  NAD+ + 1-Octanol => NADH + 1-Octanal; tissue liver; inhibited by Fomepizole; pH 7.5, 25 °C; Ki(Fomepizole) 0.0233 M, concentration(Fomepizole) 0.0001 to 0.01 M
  NAD+ + 1-Octanol => NADH + 1-Octanal; tissue liver; rate law Michaelis-Menten; pH 10, 25 °C; kcat/Km(1-Octanol) 4583 M^-1 s^-1, kcat 2.333 s^-1, Km(1-Octanol) 0.00051 M
  NAD+ + 1-Octanol => NADH + 1-Octanal; rate law Michaelis-Menten; pH 10, 25 °C; Km(NAD+) 0.0001 M, concentration(1-Octanol) 0.00025 M
Struthio camelus: alcohol dehydrogenase (EC 1.1.1.1), ADH4 (P80468). Source: The vertebrate alcohol dehydrogenase system: variable class II type form elucidates separate stages of enzymogenesis (PMID 7479907).
  1-Octanol + NAD+ => H+ + NADH + 1-Octanal; tissue liver; pH 10, 25 °C; kcat 0.2667 s^-1, Km(1-Octanol) 3e-06 M